YNCO0004C (SGD:S000006586)
Organism: Saccharomyces cerevisiae S288C
Type: Gene Ontology causal activity model

Annotated activities:
- YNCO0004C acts in translational elongation [curator inference: PMID 9023104]
- YNCO0004C acts in regulation of translation in response to stress [direct assay: PMID 27609601]
- YNCO0004C has ribosome binding [direct assay: PMID 27609601]
- YNCO0004C has translation repressor activity [direct assay: PMID 27609601]
- YNCO0004C has triplet codon-amino acid adaptor activity [match to sequence model: PMID 9023104]
Other statements:
- YNCO0004C (located in cytosol) [curator inference: PMID 9023104]